Text mining of the figure suggests these Homo sapiens genes: CD40, TLR4, NLRP3, CD80, CD86, IL1B, CD4
Text mining of the figure suggests these Mus musculus genes: Cd40, Nlrp3, Cd80, Cd86, Cd4

Caption: The proposed mechanism by which Ori regulates the transplant immune response through the NLRP3/Iκ-B/NF-κB pathway. Step 1: LPS, DAMPs, etc. were recognized by TLR4 of DC and then induced the transcription of NLRP3, IL-1β, and IL-18 through the Iκ-B/NF-κB pathway with the upregulating expression of MHC-II, CD40, CD80, and CD86. Step 2: Ori could bind to cysteine 279 of NLRP3 via covalent bond formation to prevent NLRP3 inflammasome interaction and the subsequent production of IL-1β and IL-18. On the other hand, Ori could interact with the pathway of Iκ-B/NF-κB and prevented its activation. Step 3: In the subsequent immune responses, following the administration of Ori, the activated DC induced the alternation in naïve T-cell differentiation to expand Tregs along with increased cytokines of TGF-β and IL-10, and downregulate Th1 cells with the reduced secretion of IFN-γ. In summary, the functional outcome is to suppress the cellular immune responses.
Paper: Oridonin Prolongs the Survival of Mouse Cardiac Allografts by Attenuating the NF-κB/NLRP3 Pathway. Xiaoxiao Du, et al. Front Immunol. 2021;12:719574. PMC8462485, F9
Pathway figure: Oridonin Prolongs the Survival of Mouse Cardiac Allografts by Attenuating the NFKB/NLRP3 Pathway
